Data on one enzyme class from the literature (BRENDA)
Reaction: 5-deoxy-D-glucuronate = 5-dehydro-2-deoxy-D-gluconate

Yoshida, K., Yamaguchi, M.; Morinaga, T.; Kinehara, M.; Ikeuchi, M.; Ashida, H.; Fujita, Y. myo-Inositol catabolism in Bacillus subtilis (2008), J. Biol. Chem., 283, 10415-10424.
Organisms: Bacillus subtilis
Natural substrates and products: 5-deoxy-D-glucuronate <=> 5-dehydro-2-deoxy-D-gluconate (the enzyme is part of a myo-inositol degradation pathway leading to acetyl-CoA)
Substrates and products: 5-deoxy-D-glucuronate <=> 5-dehydro-2-deoxy-D-gluconate (5-deoxy-D-glucuronate i.e. 5-deoxy-D-xylo-hexuronic acid; product: 5-dehydro-2-deoxy-D-gluconate i.e. 2-deoxy-D-threo-hex-5-ulosonic acid)
Function: physiological function (the enzyme is part of a myo-inositol degradation pathway leading to acetyl-CoA)
Cloning: expression in Escherichia coli as a C-terminal His6 tag fusion protein
Renaturation: recombinant enzyme

Enzyme: EC 5.3.1.30: 5-deoxy-glucuronate isomerase.
Class: Isomerases > Intramolecular oxidoreductases > Interconverting aldoses and ketoses, and related compounds
Synonyms: 5DG isomerase, IolB
BRENDA pathways: myo-inositol biosynthesis
KEGG pathways: Inositol phosphate metabolism; Microbial metabolism in diverse environments
MetaCyc pathways: myo-inositol degradation I
Yoshida 2008, Protein: iolB (P42413)
Yoshida 2008, Names used: 5DG isomerase; IolB